Organism: Homo sapiens

Ligands in cell-cell communication lists:
1. THPO (Thrombopoietin): listed by LRdb, OmniPath ligrecextra, Ramilowski 2015, iTALK; putative
2. PTPRF (Receptor-type tyrosine-protein phosphatase F): listed by Cellinker (via LIANA)
3. SFTPD (Pulmonary surfactant-associated protein D): listed by ConnectomeDB2025; PMID 22511785

Receptor: SIRPB1
Protein name: Signal-regulatory protein beta-1